((R)-3-isocyanylbutanoyl)adenylate (cpd48231) in ModelSEED biochemistry

formula C15H18N6O8P, charge -1, mass 441.316; SMILES [C-]#[N+][C@H](C)CC(=O)OP(=O)([O-])OC[C@H]1O[C@@H](n2cnc3c(N)ncnc32)[C@H](O)[C@@H]1O; InChIKey JBFSKHOPBPNSQO-RLNMVWRESA-M

MetaCyc CPD-24905

Formed in:
- ATP + H+ + (3R)-3-isocyanylbutanoate <=> PPi + ((R)-3-isocyanylbutanoyl)adenylate (rxn60314)
Consumed in:
- ACP + ((R)-3-isocyanylbutanoyl)adenylate <=> AMP + H+ (rxn57991)